Genomic Landscape of Response to EGFR Blockade in Colorectal Cancer
The Genomic Landscape of Response to EGFR Blockade in Colorectal Cancer. Andrea Bertotti, et al. Nature. 2015 Oct 8;526(7572):263-267. PMC4878148, F1

Altered cell surface receptors or members of RAS or PI3K pathways identified in this study are indicated. Somatic alterations related to resistance or sensitivity are highlighted in red or green boxes, respectively. The percentages indicate the fraction of KRAS WT tumors containing the somatic alterations in the specified genes. For the following genes a subset of alterations are indicated: PDGFRA kinase domain mutations; EGFR ecto- and kinase domain mutations and amplifications.

Candidate Homo sapiens genes, from OCR of the figure and alias matching: EGFR, ERBB2, PDGFRA, IRS2, PTEN, BRAF
